Inositol phosphate metabolism

Organism: Babesia bovis T2Bo
Source: Library of Apicomplexan Metabolic Pathways (LAMP)

Sources of metabolites

Enzymes:
- Phosphatidylinositol 3-kinase; EC Number: 2.7.1.137; Gene id: BBOV_I002970
- Inositol-polyphosphate multikinase; EC Number: 2.7.1.151; Gene id: BBOV_III002450
- 1-Phosphatidylinositol 4-kinase; EC Number: 2.7.1.67; Gene id: BBOV_II002790
- 1-Phosphatidylinositol 4-kinase; EC Number: 2.7.1.67; Gene id: BBOV_IV009520
- 1-Phosphatidylinositol 4-kinase/1-Phosphatidylinositol 3-kinase; EC Number: 2.7.1.67; 2.7.1.137; Gene id: BBOV_III006740
- 1-phosphatidylinositol-4-phosphate 5-kinase; EC Number: 2.7.1.68; Gene id: BBOV_II007470
- 1-phosphatidylinositol-4-phosphate 5-kinase; EC Number: 2.7.1.68; Gene id: BBOV_III010910
- 1-phosphatidylinositol-4-phosphate 5-kinase; EC Number: 2.7.1.68; Gene id: BBOV_IV001320
- CDP diacylglycerol-inositol 3-phosphatidyltransferase; EC Number: 2.7.8.11; Gene id: BBOV_II005250
- Phosphoinositide-5-phosphatase; EC Number: 3.1.3.36; Gene id: BBOV_IV008690
- Phosphoinositide-5-phosphatase; EC Number: 3.1.3.36; Gene id: BBOV_IV011560
- Phosphoinositide-5-phosphatase; EC Number: 3.1.3.36; Gene id: BBOV_IV011570
- Inositol-polyphosphate 5-phosphatase; EC Number: 3.1.3.56; Gene id: BBOV_IV011630
- Phosphoinositide phospholipase C; EC Number: 3.1.4.11; Gene id: BBOV_IV011070
- SEC14; EC Number: none; Gene id: BBOV_I002030
- Phosphatidylinositol transfer protein; EC Number: none; Gene id: BBOV_I004070
- SEC14; EC Number: none; Gene id: BBOV_II004340
- Phosphoinositide-binding protein; EC Number: none; Gene id: BBOV_II006980
- SEC14; EC Number: none; Gene id: BBOV_III011520
- substrate 1-D-myo-inositol, from Host?
- substrate CDP-diacylglycerol, from Phosphatidylethanolamine metabolism
